Cell envelope and cell division

Organism: Bacillus subtilis 168
Source: SubtiWiki functional category

Parent categories: Cellular processes

Sub-categories: Cell wall synthesis; Cell shape; Cell wall degradation/ turnover; Capsule biosynthesis and degradation; Cell wall/ other; Cell wall/ other/ based on similarity; Membrane dynamics; Cell division; Cell division/ based on similarity
